1-deoxy-D-xylulose 5-phosphate biosynthesis in Shewanella sp. (strain MR-7)

Class: Metabolic intermediate biosynthesis

Sub-pathway: 1-deoxy-D-xylulose 5-phosphate from D-glyceraldehyde 3-phosphate and pyruvate
Step 1 of 1: 1-deoxy-D-xylulose-5-phosphate synthase, gene dxs (Shewmr7_2804), UniProt Q0HSW6, EC 2.2.1.7
  D-glyceraldehyde 3-phosphate + pyruvate + H(+) = 1-deoxy-D-xylulose 5-phosphate + CO2 [RHEA:12605]
  Cofactors: Mg(2+), thiamine diphosphate
  Evidence for the pathway: by sequence model
